Organism: Homo sapiens

Regulation collected from pathway and interaction resources:
- RBPJ (Recombining binding protein suppressor of hairless) induces transcription of [this gene product] [TFactS; PMID 15979417]

Intercellular roles and location: ecm, intracellular, secreted

Target: UCMA
Identifier: Q8WVF2
Protein name: Unique cartilage matrix-associated protein